Organism: Salmonella paratyphi B (strain ATCC BAA-1250 / SPB7)

Sub-pathway: L-seryl-tRNA(Sec) from L-serine and tRNA(Sec)
Step 1 of 1: Serine--tRNA ligase, gene serS (SPAB_02558), UniProt A9N7X6, EC 6.1.1.11
  tRNA(Ser) + L-serine + ATP = L-seryl-tRNA(Ser) + AMP + diphosphate + H(+) [RHEA:12292]
  tRNA(Sec) + L-serine + ATP = L-seryl-tRNA(Sec) + AMP + diphosphate + H(+) [RHEA:42580]
  Location: Cytoplasm
  Evidence for the pathway: by sequence model

Sub-pathway: selenocysteinyl-tRNA(Sec) from L-seryl-tRNA(Sec) (bacterial route)
Step 1 of 1: L-seryl-tRNA(Sec) selenium transferase, gene selA (SPAB_04576), UniProt A9MVI1, EC 2.9.1.1
  L-seryl-tRNA(Sec) + selenophosphate + H(+) = L-selenocysteinyl-tRNA(Sec) + phosphate [RHEA:22728]
  Cofactors: pyridoxal 5'-phosphate
  Location: Cytoplasm
  Function: Converts seryl-tRNA(Sec) to selenocysteinyl-tRNA(Sec) required for selenoprotein biosynthesis.
  Evidence for the pathway: by sequence model

Pathway: selenocysteinyl-tRNA(Sec) biosynthesis (aminoacyl-trna biosynthesis) in Salmonella paratyphi B (strain ATCC BAA-1250 / SPB7).
